GDP-L-fucose biosynthesis via de novo pathway in Azorhizobium caulinodans (strain ATCC 43989 / DSM 5975 / JCM 20966 / LMG 6465 / NBRC 14845 / NCIMB 13405 / ORS 571)

Class: Nucleotide-sugar biosynthesis

Sub-pathway: GDP-L-fucose from GDP-alpha-D-mannose
Step 2 of 2: GDP-L-fucose synthase, gene fcl (AZC_3850), UniProt P33217, EC 1.1.1.271
  GDP-beta-L-fucose + NADP(+) = GDP-4-dehydro-alpha-D-rhamnose + NADPH + H(+) [RHEA:18885]
  Function: Catalyzes the two-step NADP-dependent conversion of GDP-4-dehydro-6-deoxy-D-mannose to GDP-fucose, involving an epimerase and a reductase reaction.
  Evidence for the pathway: experimental (PMID:9202168)
